MNXR191127: L-alanyl-gamma-D-glutamyl-meso-diaminopimelate hydrolase

Reaction: L-alanine-D-glutamate-meso-2,6-diaminoheptanedioate + H2O = L-alanyl-D-glutamate + meso-2,6-diaminopimelate
Not balanced or not checked.
Compounds:
- L-alanine-D-glutamate-meso-2,6-diaminoheptanedioate (MNXM1107672; seedM:cpd15386)
- H2O (WATER; mnx:WATER), H2O, charge 0, SMILES [H]O[H]
- L-alanyl-D-glutamate (MNXM3630; chebi:61395), C8H13N2O5, charge -1, SMILES C[C@H]([NH3+])C(=O)N[C@H](CCC(=O)[O-])C(=O)[O-]
- meso-2,6-diaminopimelate (MNXM529; chebi:57791), C7H14N2O4, charge 0, SMILES [NH3+][C@H](CCC[C@H]([NH3+])C(=O)[O-])C(=O)[O-]

The same reaction in each source database:
- ModelSEED rxn08773 (L-alanyl-gamma-D-glutamyl-meso-diaminopimelate hydrolase; LADGMDH): H2O + L-alanine-D-glutamate-meso-2,6-diaminoheptanedioate = meso-2,6-Diaminopimelate + L-alanine-D-glutamate
